leo1 (ZFIN:ZDB-GENE-040426-2435)
GO-CAM causal activity model. Organism: Danio rerio.

Annotated activities:
- leo1 acts causally upstream of or within embryonic cranial skeleton morphogenesis [PMID 20178782]
- leo1 acts causally upstream of or within heart development [PMID 20178782]
- leo1 acts causally upstream of or within neural crest cell development [PMID 20178782]
- leo1 acts causally upstream of or within spinal cord oligodendrocyte cell differentiation [PMID 22699901]
- leo1 acts causally upstream of or within xanthophore differentiation [PMID 20178782]
- leo1 acts causally upstream of or within melanocyte differentiation [PMID 20178782]
- leo1 acts causally upstream of or within glial cell development [PMID 20178782]
Other statements:
- leo1 (located in nucleus) [PMID 20178782]
- leo1 (part of Cdc73/Paf1 complex) [PMID 21338598]